# BPSS0970 regulon

Organism: Burkholderia phymatum STM815
Source: RegPrecise 3
Regulator type: Transcription factor
Size: 1 genes in 1 operons
Method: comparative genomics reconstruction; positions are relative to the first gene's start codon

Regulated operons:
- fdhA2. Site: AACTGTACTCTTTTT-(10)-TTGTGTACACGCCGG at -97 (score 8.7). Genes: fdhA2 (Bphy_4743): Putative formate dehydrogenase oxidoreductase protein.

Regulator family: GntR/MocR
Regulator locus tag: Bphy_4744
Regulog: BPSS0970 - Burkholderia
